Pathway: tRNA-queuosine biosynthesis
Organism: Pseudomonas fluorescens (strain Pf0-1)

Class: tRNA modification

Member: S-adenosylmethionine:tRNA ribosyltransferase-isomerase, gene queA (Pfl01_4622), UniProt Q3K795, EC 2.4.99.17
  7-aminomethyl-7-carbaguanosine(34) in tRNA + S-adenosyl-L-methionine = epoxyqueuosine(34) in tRNA + adenine + L-methionine + 2 H(+) [RHEA:32155]
  Location: Cytoplasm
  Function: Transfers and isomerizes the ribose moiety from AdoMet to the 7-aminomethyl group of 7-deazaguanine (preQ1-tRNA) to give epoxyqueuosine (oQ-tRNA).
  Evidence for the pathway: by sequence model
Member: NADPH-dependent 7-cyano-7-deazaguanine reductase, gene queF (Pfl01_3853), UniProt Q3K9G4, EC 1.7.1.13
  7-aminomethyl-7-carbaguanine + 2 NADP(+) = 7-cyano-7-carbaguanine + 2 NADPH + 3 H(+) [RHEA:13409]
  Location: Cytoplasm
  Evidence for the pathway: by sequence model
